MNXR153628: Fumarylpyruvate hydrolase

Reaction: pyruvate (MNXM23) + fumarate (MNXM737340) = 3-Fumarylpyruvate (MNXM730295) + H2O (WATER)
Not balanced or not checked.
Compounds:
- pyruvate (MNXM23; chebi:15361), C3H3O3, charge -1, SMILES CC(=O)C(=O)[O-]
- fumarate (MNXM737340; chebi:29806), C4H2O4, charge -2, SMILES O=C([O-])/C=C/C(=O)[O-]
- 3-Fumarylpyruvate (MNXM730295; biggM:fumpyr)
- H2O (WATER; mnx:WATER), H2O, charge 0, SMILES [H]O[H]
EC numbers: 3.7.1.20 (3-fumarylpyruvate hydrolase); 3.7.1.5 (acylpyruvate hydrolase)

The same reaction in each source database:
- BiGG FUMAH (Fumarylpyruvate hydrolase): Fumarate + H+ + Pyruvate = H2O H2O + 3-Fumarylpyruvate
